MNXR96738: Citrate-Mg transport in via proton symport

Reaction: PMF (MNXM01) [side 1] + Citrate-Mg (MNXM93259) [side 1] = PMF (MNXM01) [side 2] + Citrate-Mg (MNXM93259) [side 2]
Mass and charge balanced. Transport between compartments.
Compounds:
- PMF (MNXM01; mnx:PMF), H, charge 1, SMILES [H+]
- Citrate-Mg (MNXM93259; biggM:Cit_Mg), C6H6MgO7, charge 0, SMILES O=C([O-])CC(O)(CC(=O)[O-])C(=O)O.[Mg+2]

The same reaction in each source database:
- BiGG CIT_Mgt (Citrate-Mg transport in via proton symport): H+ [cytosol] + Citrate-Mg [cytosol] = H+ [extracellular] + Citrate-Mg [extracellular]
- ModelSEED rxn10855 (citrate-Mg transport in via proton symport; CIT-Mgt): H+ [outside] + Citrate-Mg [outside] = H+ [inside] + Citrate-Mg [inside]
